manganese chloride (part 12 of 21)
Homo sapiens, Comparative Toxicogenomics Database, MeSH C025340

- [[sodium arsenite results in increased abundance of Arsenic] co-treated with [manganese chloride results in increased abundance of Manganese]] results in increased expression of NDUFAF4 mRNA (PMID 39836092)
- [manganese chloride results in increased abundance of Manganese] which results in increased expression of NDUFB11 mRNA (PMID 39836092)
- [[sodium arsenite results in increased abundance of Arsenic] co-treated with [manganese chloride results in increased abundance of Manganese]] results in increased expression of NDUFB11 mRNA (PMID 39836092)
- [[sodium arsenite results in increased abundance of Arsenic] co-treated with [manganese chloride results in increased abundance of Manganese]] results in increased expression of NDUFB2 mRNA (PMID 39836092)
- [[sodium arsenite results in increased abundance of Arsenic] co-treated with [manganese chloride results in increased abundance of Manganese]] results in increased expression of NDUFB7 mRNA (PMID 39836092)
- [manganese chloride results in increased abundance of Manganese] which results in decreased expression of NDUFS2 mRNA (PMID 39836092)
- [[sodium arsenite results in increased abundance of Arsenic] co-treated with [manganese chloride results in increased abundance of Manganese]] results in decreased expression of NDUFS2 mRNA (PMID 39836092)
- [[sodium arsenite results in increased abundance of Arsenic] co-treated with [manganese chloride results in increased abundance of Manganese]] results in increased expression of NECAP1 mRNA (PMID 39836092)
- [[sodium arsenite results in increased abundance of Arsenic] co-treated with [manganese chloride results in increased abundance of Manganese]] results in increased expression of NECTIN3 mRNA (PMID 39836092)
- [manganese chloride results in increased abundance of Manganese] which results in increased expression of NEDD4 mRNA (PMID 39836092)
- [[sodium arsenite results in increased abundance of Arsenic] co-treated with [manganese chloride results in increased abundance of Manganese]] results in increased expression of NEDD4 mRNA (PMID 39836092)
- [[sodium arsenite results in increased abundance of Arsenic] co-treated with [manganese chloride results in increased abundance of Manganese]] results in increased expression of NEK4 mRNA (PMID 39836092)
- [[sodium arsenite results in increased abundance of Arsenic] co-treated with [manganese chloride results in increased abundance of Manganese]] results in decreased expression of NEK6 mRNA (PMID 39836092)
- [[sodium arsenite results in increased abundance of Arsenic] co-treated with [manganese chloride results in increased abundance of Manganese]] results in decreased expression of NEK9 mRNA (PMID 39836092)
- [[sodium arsenite results in increased abundance of Arsenic] co-treated with [manganese chloride results in increased abundance of Manganese]] results in decreased expression of NELFCD mRNA (PMID 39836092)
- [manganese chloride results in increased abundance of Manganese] which results in decreased expression of NEO1 mRNA (PMID 39836092)
- [[sodium arsenite results in increased abundance of Arsenic] co-treated with [manganese chloride results in increased abundance of Manganese]] results in decreased expression of NET1 mRNA (PMID 39836092)
- [[sodium arsenite results in increased abundance of Arsenic] co-treated with [manganese chloride results in increased abundance of Manganese]] results in decreased expression of NETO1 mRNA (PMID 39836092)
- [[sodium arsenite results in increased abundance of Arsenic] co-treated with [manganese chloride results in increased abundance of Manganese]] results in decreased expression of NETO2 mRNA (PMID 39836092)
- [manganese chloride results in increased abundance of Manganese] which results in increased expression of NEU3 mRNA (PMID 39836092)
- [manganese chloride results in increased abundance of Manganese] which results in increased expression of NEXN mRNA (PMID 39836092)
- [[sodium arsenite results in increased abundance of Arsenic] co-treated with [manganese chloride results in increased abundance of Manganese]] results in increased expression of NEXN mRNA (PMID 39836092)
- [manganese chloride results in increased abundance of Manganese] which results in decreased expression of NFAT5 mRNA (PMID 39836092)
- [manganese chloride results in increased abundance of Manganese] which results in decreased expression of NFE2L2 mRNA (PMID 38503349)
- [manganese chloride results in increased abundance of Manganese] which results in increased expression of NFE2L2 mRNA (PMID 39836092)
- [manganese chloride results in increased abundance of Manganese] which results in increased expression of NFIA mRNA (PMID 39836092)
- [manganese chloride results in increased abundance of Manganese] which results in decreased expression of NFIB mRNA (PMID 39836092)
- [[sodium arsenite results in increased abundance of Arsenic] co-treated with [manganese chloride results in increased abundance of Manganese]] results in decreased expression of NFIB mRNA (PMID 39836092)
- [manganese chloride results in increased abundance of Manganese] which results in decreased expression of NFKB1 mRNA (PMID 39836092)
- [[sodium arsenite results in increased abundance of Arsenic] co-treated with [manganese chloride results in increased abundance of Manganese]] results in increased expression of NFKB2 mRNA (PMID 39836092)
- [manganese chloride results in increased abundance of Manganese] which results in decreased expression of NFKBIZ mRNA (PMID 39836092)
- [[sodium arsenite results in increased abundance of Arsenic] co-treated with [manganese chloride results in increased abundance of Manganese]] results in decreased expression of NFKBIZ mRNA (PMID 39836092)
- [[sodium arsenite results in increased abundance of Arsenic] co-treated with [manganese chloride results in increased abundance of Manganese]] results in increased expression of NFRKB mRNA (PMID 39836092)
- [manganese chloride results in increased abundance of Manganese] which results in increased expression of NFU1 mRNA (PMID 39836092)
- [[sodium arsenite results in increased abundance of Arsenic] co-treated with [manganese chloride results in increased abundance of Manganese]] results in decreased expression of NGEF mRNA (PMID 39836092)
- [[sodium arsenite results in increased abundance of Arsenic] co-treated with [manganese chloride results in increased abundance of Manganese]] results in increased expression of NHEJ1 mRNA (PMID 39836092)
- [[sodium arsenite results in increased abundance of Arsenic] co-treated with [manganese chloride results in increased abundance of Manganese]] results in increased expression of NHERF2 mRNA (PMID 39836092)
- [[sodium arsenite results in increased abundance of Arsenic] co-treated with [manganese chloride results in increased abundance of Manganese]] results in decreased expression of NHLRC3 mRNA (PMID 39836092)
- [manganese chloride results in increased abundance of Manganese] which results in decreased expression of NHSL2 mRNA (PMID 39836092)
- [[sodium arsenite results in increased abundance of Arsenic] co-treated with [manganese chloride results in increased abundance of Manganese]] results in decreased expression of NHSL2 mRNA (PMID 39836092)
- [[sodium arsenite results in increased abundance of Arsenic] co-treated with [manganese chloride results in increased abundance of Manganese]] results in decreased expression of NIBAN1 mRNA (PMID 39836092)
- [manganese chloride results in increased abundance of Manganese] which results in decreased expression of NID1 mRNA (PMID 39836092)
- [[sodium arsenite results in increased abundance of Arsenic] co-treated with [manganese chloride results in increased abundance of Manganese]] results in decreased expression of NID1 mRNA (PMID 39836092)
- [manganese chloride results in increased abundance of Manganese] which results in increased expression of NIFK mRNA (PMID 39836092)
- [[sodium arsenite results in increased abundance of Arsenic] co-treated with [manganese chloride results in increased abundance of Manganese]] results in increased expression of NIFK mRNA (PMID 39836092)
- [[sodium arsenite results in increased abundance of Arsenic] co-treated with [manganese chloride results in increased abundance of Manganese]] results in increased expression of NIP7 mRNA (PMID 39836092)
- [manganese chloride results in increased abundance of Manganese] which results in increased expression of NIPA1 mRNA (PMID 39836092)
- [[sodium arsenite results in increased abundance of Arsenic] co-treated with [manganese chloride results in increased abundance of Manganese]] results in decreased expression of NIPSNAP2 mRNA (PMID 39836092)
- [manganese chloride results in increased abundance of Manganese] which results in increased expression of NKAIN1 mRNA (PMID 39836092)
- [[sodium arsenite results in increased abundance of Arsenic] co-treated with [manganese chloride results in increased abundance of Manganese]] results in increased expression of NKAIN1 mRNA (PMID 39836092)
- [[sodium arsenite results in increased abundance of Arsenic] co-treated with [manganese chloride results in increased abundance of Manganese]] results in increased expression of NKD2 mRNA (PMID 39836092)
- [manganese chloride results in increased abundance of Manganese] which results in increased expression of NKX3-1 mRNA (PMID 39836092)
- [[sodium arsenite results in increased abundance of Arsenic] co-treated with [manganese chloride results in increased abundance of Manganese]] results in increased expression of NKX3-1 mRNA (PMID 39836092)
- [manganese chloride results in increased abundance of Manganese] which results in increased expression of NLN mRNA (PMID 39836092)
- [[sodium arsenite results in increased abundance of Arsenic] co-treated with [manganese chloride results in increased abundance of Manganese]] results in increased expression of NLN mRNA (PMID 39836092)
- [[sodium arsenite results in increased abundance of Arsenic] co-treated with [manganese chloride results in increased abundance of Manganese]] results in increased expression of NMD3 mRNA (PMID 39836092)
- [manganese chloride results in increased abundance of Manganese] which results in increased expression of NMNAT1 mRNA (PMID 39836092)
- [[sodium arsenite results in increased abundance of Arsenic] co-treated with [manganese chloride results in increased abundance of Manganese]] results in decreased expression of NMNAT2 mRNA (PMID 39836092)
- [manganese chloride results in increased abundance of Manganese] which results in decreased expression of NMT2 mRNA (PMID 39836092)
- [[sodium arsenite results in increased abundance of Arsenic] co-treated with [manganese chloride results in increased abundance of Manganese]] results in decreased expression of NMT2 mRNA (PMID 39836092)
- [[sodium arsenite results in increased abundance of Arsenic] co-treated with [manganese chloride results in increased abundance of Manganese]] results in increased expression of NOB1 mRNA (PMID 39836092)
- [manganese chloride results in increased abundance of Manganese] which results in decreased expression of NOC2L mRNA (PMID 39836092)
- [[sodium arsenite results in increased abundance of Arsenic] co-treated with [manganese chloride results in increased abundance of Manganese]] results in increased expression of NOC3L mRNA (PMID 39836092)
- [manganese chloride results in increased abundance of Manganese] which results in increased expression of NOC4L mRNA (PMID 39836092)
- [[sodium arsenite results in increased abundance of Arsenic] co-treated with [manganese chloride results in increased abundance of Manganese]] results in increased expression of NOC4L mRNA (PMID 39836092)
- [[sodium arsenite results in increased abundance of Arsenic] co-treated with [manganese chloride results in increased abundance of Manganese]] results in increased expression of NOL11 mRNA (PMID 39836092)
- [[sodium arsenite results in increased abundance of Arsenic] co-treated with [manganese chloride results in increased abundance of Manganese]] results in increased expression of NOL6 mRNA (PMID 39836092)
- [manganese chloride results in increased abundance of Manganese] which results in increased expression of NOL8 mRNA (PMID 39836092)
- [[sodium arsenite results in increased abundance of Arsenic] co-treated with [manganese chloride results in increased abundance of Manganese]] results in increased expression of NOL8 mRNA (PMID 39836092)
- [manganese chloride results in increased abundance of Manganese] which results in increased expression of NOLC1 mRNA (PMID 39836092)
- [[sodium arsenite results in increased abundance of Arsenic] co-treated with [manganese chloride results in increased abundance of Manganese]] results in increased expression of NOLC1 mRNA (PMID 39836092)
- [[sodium arsenite results in increased abundance of Arsenic] co-treated with [manganese chloride results in increased abundance of Manganese]] results in increased expression of NOP16 mRNA (PMID 39836092)
- [[sodium arsenite results in increased abundance of Arsenic] co-treated with [manganese chloride results in increased abundance of Manganese]] results in increased expression of NOP2 mRNA (PMID 39836092)
- [[sodium arsenite results in increased abundance of Arsenic] co-treated with [manganese chloride results in increased abundance of Manganese]] results in increased expression of NOPCHAP1 mRNA (PMID 39836092)
- manganese chloride results in increased expression of and results in increased activity of NOS2 protein (PMID 28856835)
- N-((3-(aminomethyl)phenyl)methyl)ethanimidamide inhibits the reaction [manganese chloride results in increased activity of NOS2 protein] (PMID 28856835)
- [manganese chloride results in increased abundance of Manganese] which results in decreased expression of NPC1 mRNA (PMID 39836092)
- [manganese chloride results in increased abundance of Manganese] which results in decreased expression of NPIPA1 mRNA (PMID 39836092)
- [manganese chloride results in increased abundance of Manganese] which results in decreased expression of NPIPB11 mRNA (PMID 39836092)
- [manganese chloride results in increased abundance of Manganese] which results in decreased expression of NPIPB15 mRNA (PMID 39836092)
- [manganese chloride results in increased abundance of Manganese] which results in decreased expression of NPIPB3 mRNA (PMID 39836092)
- [manganese chloride results in increased abundance of Manganese] which results in decreased expression of NPIPB4 mRNA (PMID 39836092)
- [manganese chloride results in increased abundance of Manganese] which results in decreased expression of NPIPB5 mRNA (PMID 39836092)
- [manganese chloride results in increased abundance of Manganese] which results in decreased expression of NPIPB6 mRNA (PMID 39836092)
- [manganese chloride results in increased abundance of Manganese] which results in increased expression of NPM1 mRNA (PMID 39836092)
- [manganese chloride results in increased abundance of Manganese] which results in increased expression of NPR3 mRNA (PMID 39836092)
- [[sodium arsenite results in increased abundance of Arsenic] co-treated with [manganese chloride results in increased abundance of Manganese]] results in increased expression of NPR3 mRNA (PMID 39836092)
- [[sodium arsenite results in increased abundance of Arsenic] co-treated with [manganese chloride results in increased abundance of Manganese]] results in increased expression of NQO1 mRNA (PMID 39836092)
- [[sodium arsenite results in increased abundance of Arsenic] co-treated with [manganese chloride results in increased abundance of Manganese]] results in increased expression of NR1H2 mRNA (PMID 39836092)
- [[sodium arsenite results in increased abundance of Arsenic] co-treated with [manganese chloride results in increased abundance of Manganese]] results in decreased expression of NR2C1 mRNA (PMID 39836092)
- [[sodium arsenite results in increased abundance of Arsenic] co-treated with [manganese chloride results in increased abundance of Manganese]] results in decreased expression of NR2C2 mRNA (PMID 39836092)
- [[sodium arsenite results in increased abundance of Arsenic] co-treated with [manganese chloride results in increased abundance of Manganese]] results in increased expression of NR2C2AP mRNA (PMID 39836092)
- [[sodium arsenite results in increased abundance of Arsenic] co-treated with [manganese chloride results in increased abundance of Manganese]] results in increased expression of NR4A1 mRNA (PMID 39836092)
- [[sodium arsenite results in increased abundance of Arsenic] co-treated with [manganese chloride results in increased abundance of Manganese]] results in increased expression of NRBF2 mRNA (PMID 39836092)
- [[sodium arsenite results in increased abundance of Arsenic] co-treated with [manganese chloride results in increased abundance of Manganese]] results in decreased expression of NRG1 mRNA (PMID 39836092)
- [manganese chloride results in increased abundance of Manganese] which results in increased expression of NRIP3 mRNA (PMID 39836092)
- [[sodium arsenite results in increased abundance of Arsenic] co-treated with [manganese chloride results in increased abundance of Manganese]] results in increased expression of NRIP3 mRNA (PMID 39836092)
- [[sodium arsenite results in increased abundance of Arsenic] co-treated with [manganese chloride results in increased abundance of Manganese]] results in increased expression of NRK mRNA (PMID 39836092)
- [[sodium arsenite results in increased abundance of Arsenic] co-treated with [manganese chloride results in increased abundance of Manganese]] results in decreased expression of NRP1 mRNA (PMID 39836092)
- [manganese chloride results in increased abundance of Manganese] which results in increased expression of NRSN2-AS1 mRNA (PMID 39836092)
- [[sodium arsenite results in increased abundance of Arsenic] co-treated with [manganese chloride results in increased abundance of Manganese]] results in decreased expression of NRXN3 mRNA (PMID 39836092)
- [[sodium arsenite results in increased abundance of Arsenic] co-treated with [manganese chloride results in increased abundance of Manganese]] results in increased expression of NSMCE1 mRNA (PMID 39836092)
- [[sodium arsenite results in increased abundance of Arsenic] co-treated with [manganese chloride results in increased abundance of Manganese]] results in increased expression of NSUN2 mRNA (PMID 39836092)
- [[sodium arsenite results in increased abundance of Arsenic] co-treated with [manganese chloride results in increased abundance of Manganese]] results in decreased expression of NT5DC3 mRNA (PMID 39836092)
- NTF3 protein inhibits the reaction [[manganese chloride results in increased abundance of Manganese] which results in decreased expression of NTF3 protein] (PMID 31676349)
- NTF3 protein inhibits the reaction [[manganese chloride results in increased abundance of Manganese] which results in decreased expression of NTRK3 protein] (PMID 31676349)
- [manganese chloride results in increased abundance of Manganese] which results in increased expression of NTMT1 mRNA (PMID 39836092)
- [manganese chloride results in increased abundance of Manganese] which results in increased expression of NTN4 mRNA (PMID 39836092)
- [manganese chloride results in increased abundance of Manganese] which results in increased expression of NUAK1 mRNA (PMID 39836092)
- [[sodium arsenite results in increased abundance of Arsenic] co-treated with [manganese chloride results in increased abundance of Manganese]] results in decreased expression of NUCB1 mRNA (PMID 39836092)
- [manganese chloride results in increased abundance of Manganese] which results in increased expression of NUDCD1 mRNA (PMID 39836092)
- [[sodium arsenite results in increased abundance of Arsenic] co-treated with [manganese chloride results in increased abundance of Manganese]] results in increased expression of NUDCD1 mRNA (PMID 39836092)
- [[sodium arsenite results in increased abundance of Arsenic] co-treated with [manganese chloride results in increased abundance of Manganese]] results in decreased expression of NUDCD3 mRNA (PMID 39836092)
- manganese chloride promotes the reaction [NUDT10 protein results in increased metabolism of P(1),P(5)-di(adenosine-5'-)pentaphosphate] (PMID 12121577)
- manganese chloride promotes the reaction [NUDT11 protein results in increased metabolism of P(1),P(5)-di(adenosine-5'-)pentaphosphate] (PMID 12121577)
- [[sodium arsenite results in increased abundance of Arsenic] co-treated with [manganese chloride results in increased abundance of Manganese]] results in increased expression of NUDT15 mRNA (PMID 39836092)
- [manganese chloride results in increased abundance of Manganese] which results in increased expression of NUDT6 mRNA (PMID 39836092)
- Dithiothreitol inhibits the reaction [Hydrogen Peroxide promotes the reaction [manganese chloride results in increased activity of NUDT9 protein]] (PMID 16860484)
- Hydrogen Peroxide promotes the reaction [manganese chloride results in increased activity of NUDT9 protein] (PMID 16860484)
- [[sodium arsenite results in increased abundance of Arsenic] co-treated with [manganese chloride results in increased abundance of Manganese]] results in decreased expression of NUMA1 mRNA (PMID 39836092)
- [manganese chloride results in increased abundance of Manganese] which results in increased expression of NUMBL mRNA (PMID 39836092)
- [[sodium arsenite results in increased abundance of Arsenic] co-treated with [manganese chloride results in increased abundance of Manganese]] results in increased expression of NUMBL mRNA (PMID 39836092)
- [[sodium arsenite results in increased abundance of Arsenic] co-treated with [manganese chloride results in increased abundance of Manganese]] results in increased expression of NUP153 mRNA (PMID 39836092)
- [[sodium arsenite results in increased abundance of Arsenic] co-treated with [manganese chloride results in increased abundance of Manganese]] results in decreased expression of NUP188 mRNA (PMID 39836092)
- [[sodium arsenite results in increased abundance of Arsenic] co-treated with [manganese chloride results in increased abundance of Manganese]] results in decreased expression of NUP210 mRNA (PMID 39836092)
- [[sodium arsenite results in increased abundance of Arsenic] co-treated with [manganese chloride results in increased abundance of Manganese]] results in increased expression of NUP43 mRNA (PMID 39836092)
- [manganese chloride results in increased abundance of Manganese] which results in increased expression of NUP58 mRNA (PMID 39836092)
- [[sodium arsenite results in increased abundance of Arsenic] co-treated with [manganese chloride results in increased abundance of Manganese]] results in increased expression of NXF1 mRNA (PMID 39836092)
- [manganese chloride results in increased abundance of Manganese] which results in increased expression of NXT1 mRNA (PMID 39836092)
- [manganese chloride results in increased abundance of Manganese] which results in decreased expression of NYNRIN mRNA (PMID 39836092)
- [[sodium arsenite results in increased abundance of Arsenic] co-treated with [manganese chloride results in increased abundance of Manganese]] results in decreased expression of NYNRIN mRNA (PMID 39836092)
- [manganese chloride results in increased abundance of Manganese] which results in decreased expression of OBSL1 mRNA (PMID 39836092)
- [[sodium arsenite results in increased abundance of Arsenic] co-treated with [manganese chloride results in increased abundance of Manganese]] results in decreased expression of OBSL1 mRNA (PMID 39836092)
- [[sodium arsenite results in increased abundance of Arsenic] co-treated with [manganese chloride results in increased abundance of Manganese]] results in decreased expression of OGFRL1 mRNA (PMID 39836092)
- [[sodium arsenite results in increased abundance of Arsenic] co-treated with [manganese chloride results in increased abundance of Manganese]] results in decreased expression of OIP5 mRNA (PMID 39836092)
- [[sodium arsenite results in increased abundance of Arsenic] co-treated with [manganese chloride results in increased abundance of Manganese]] results in decreased expression of OLR1 mRNA (PMID 39836092)
- [[sodium arsenite results in increased abundance of Arsenic] co-treated with [manganese chloride results in increased abundance of Manganese]] results in decreased expression of ORAI2 mRNA (PMID 39836092)
- [[sodium arsenite results in increased abundance of Arsenic] co-treated with [manganese chloride results in increased abundance of Manganese]] results in decreased expression of OSBPL10 mRNA (PMID 39836092)
- [[sodium arsenite results in increased abundance of Arsenic] co-treated with [manganese chloride results in increased abundance of Manganese]] results in decreased expression of OSBPL3 mRNA (PMID 39836092)
- [manganese chloride results in increased abundance of Manganese] which results in increased expression of OSBPL6 mRNA (PMID 39836092)
- [[sodium arsenite results in increased abundance of Arsenic] co-treated with [manganese chloride results in increased abundance of Manganese]] results in decreased expression of OSBPL9 mRNA (PMID 39836092)
- [[sodium arsenite results in increased abundance of Arsenic] co-treated with [manganese chloride results in increased abundance of Manganese]] results in increased expression of OTUD6B mRNA (PMID 39836092)
- [manganese chloride results in increased abundance of Manganese] which results in decreased expression of P2RX4 mRNA (PMID 39836092)
- [[sodium arsenite results in increased abundance of Arsenic] co-treated with [manganese chloride results in increased abundance of Manganese]] results in decreased expression of P2RX4 mRNA (PMID 39836092)
- [manganese chloride results in increased abundance of Manganese] which results in decreased expression of P2RX5-TAX1BP3 mRNA (PMID 39836092)
- [manganese chloride results in increased abundance of Manganese] which results in decreased expression of P3H1 mRNA (PMID 39836092)
- [manganese chloride results in increased abundance of Manganese] which results in decreased expression of P3H3 mRNA (PMID 39836092)
- Iron inhibits the reaction [manganese chloride results in decreased activity of P4HTM protein] (PMID 19263519)
- [manganese chloride results in increased abundance of Manganese] which results in decreased expression of PABIR2 mRNA (PMID 39836092)
- [[sodium arsenite results in increased abundance of Arsenic] co-treated with [manganese chloride results in increased abundance of Manganese]] results in decreased expression of PABIR2 mRNA (PMID 39836092)
- [[sodium arsenite results in increased abundance of Arsenic] co-treated with [manganese chloride results in increased abundance of Manganese]] results in increased expression of PACC1 mRNA (PMID 39836092)
- [[sodium arsenite results in increased abundance of Arsenic] co-treated with [manganese chloride results in increased abundance of Manganese]] results in decreased expression of PAFAH1B3 mRNA (PMID 39836092)
- [manganese chloride results in increased abundance of Manganese] which results in increased expression of PAFAH2 mRNA (PMID 39836092)
- [[sodium arsenite results in increased abundance of Arsenic] co-treated with [manganese chloride results in increased abundance of Manganese]] results in increased expression of PAFAH2 mRNA (PMID 39836092)
- [manganese chloride results in increased abundance of Manganese] which results in increased expression of PAICS mRNA (PMID 39836092)
- [[sodium arsenite results in increased abundance of Arsenic] co-treated with [manganese chloride results in increased abundance of Manganese]] results in increased expression of PAK1IP1 mRNA (PMID 39836092)
- [[sodium arsenite results in increased abundance of Arsenic] co-treated with [manganese chloride results in increased abundance of Manganese]] results in increased expression of PAK4 mRNA (PMID 39836092)
- [[sodium arsenite results in increased abundance of Arsenic] co-treated with [manganese chloride results in increased abundance of Manganese]] results in decreased expression of PALM mRNA (PMID 39836092)
- [[sodium arsenite results in increased abundance of Arsenic] co-treated with [manganese chloride results in increased abundance of Manganese]] results in decreased expression of PANK2 mRNA (PMID 39836092)
- [[sodium arsenite results in increased abundance of Arsenic] co-treated with [manganese chloride results in increased abundance of Manganese]] results in increased expression of PANX1 mRNA (PMID 39836092)
- [[sodium arsenite results in increased abundance of Arsenic] co-treated with [manganese chloride results in increased abundance of Manganese]] results in increased expression of PANX2 mRNA (PMID 39836092)
- [[sodium arsenite results in increased abundance of Arsenic] co-treated with [manganese chloride results in increased abundance of Manganese]] results in increased expression of PAPOLG mRNA (PMID 39836092)
- [manganese chloride results in increased abundance of Manganese] which results in decreased expression of PARP2 mRNA (PMID 39836092)
- [[sodium arsenite results in increased abundance of Arsenic] co-treated with [manganese chloride results in increased abundance of Manganese]] results in decreased expression of PARP2 mRNA (PMID 39836092)
- [manganese chloride results in increased abundance of Manganese] which results in decreased expression of PARP6 mRNA (PMID 39836092)
- [[sodium arsenite results in increased abundance of Arsenic] co-treated with [manganese chloride results in increased abundance of Manganese]] results in decreased expression of PARP8 mRNA (PMID 39836092)
- [manganese chloride results in increased abundance of Manganese] which results in decreased expression of PASK mRNA (PMID 39836092)
